TMCO1 (transmembrane and coiled-coil domains 1)
Signalling relations curated in SPIKE. Organism: Homo sapiens.

- Interacts with: TMBIM4 (Y2H) [PMID 17145710, 17353931]; CSH1 (Y2H) [PMID 17145710]; VHL (Y2H) [PMID 17145710]; GSTK1 (Y2H) [PMID 17145710, 17353931]